Recon3D: Transport, lysosomal
Organism: Homo sapiens
105 reactions and 26 genes.

- CoA [cytosol] ⇌ CoA [lysosome]. CoA transport in lysosome via diffusion, no gene assigned. MetaNetX MNXR96815.
- 10-formyltetrahydrofolate-[Glu](7) [cytosol] → 10-formyltetrahydrofolate-[Glu](7) [lysosome]. 7-glutamyl-10FTHF transport, lysosomal, no gene assigned. MetaNetX MNXR94670.
- Pentaglutamyl folate (THF) [cytosol] → Pentaglutamyl folate (THF) [lysosome]. 5-glutamyl-THF transport, lysosomal, no gene assigned. MetaNetX MNXR95093.
- 4-Aminobutanoate [lysosome] + H+ [lysosome] ⇌ 4-Aminobutanoate [cytosol] + H+ [cytosol]. 4-aminobutyrate reversible transport in via proton symport (lysosome), encoded by SLC36A1. Rhea 28916, 28917; MetaNetX MNXR94994.
- Alpha GalNAc globoside (homo sapiens) [cytosol] ⇌ Alpha GalNAc globoside (homo sapiens) [lysosome]. Acgagbside hs intracellular transport, no gene assigned. MetaNetX MNXR95231.
- N-Acetyl-D-glucosamine [lysosome] → N-Acetyl-D-glucosamine [cytosol]. N-acetyl-glucosamine lysosomal efflux, no gene assigned. MetaNetX MNXR95252.
- Beta GalNAc globoside (homo sapiens) [cytosol] ⇌ Beta GalNAc globoside (homo sapiens) [lysosome]. Acgbgbside hs intracellular transport, no gene assigned. MetaNetX MNXR95254.
- N-Acetylneuraminate [cytosol] + H+ [cytosol] ⇌ N-Acetylneuraminate [lysosome] + H+ [lysosome]. N-acetylneuraminate transport into lysososme, encoded by SLC17A5. Rhea 28990, 28989; MetaNetX MNXR95291.
- Adenosine [lysosome] ⇌ Adenosine [cytosol]. Adenosine facilated transport from lysosome, encoded by SLC29A3. MetaNetX MNXR95460.
- ATP [cytosol] + H2O [cytosol] → ADP [cytosol] + H+ [lysosome] + Phosphate [cytosol]. V-Type ATPase, H+ Transporting, Lysosomal, encoded by ((ATP6V0A4 and ATP6V0B and ATP6V0C and ATP6V0E1 and ATP6V0D2) or (ATP6V0A4 and ATP6V0B and ATP6V0C and ATP6V0E1 and ATP6V0D1) or (ATP6V0B and ATP6V0C and ATP6V0E1 and ATP6V0A1 and ATP6V0D2) or (ATP6V0B and ATP6V0C and ATP6V0E1 and ATP6V0A1 and ATP6V0D1) or (ATP6V0B and ATP6V0C and ATP6V0E1 and ATP6V0A4 and ATP6V0D2) or (ATP6V0B and ATP6V0C and ATP6V0E1 and TCIRG1 and ATP6V0D1) or (ATP6V0B and ATP6V0C and ATP6V0E1 and ATP6V0D2 and ATP6V0A4) or (ATP6V0B and ATP6V0C and ATP6V0E1 and ATP6V0D1 and ATP6V0A2) or (ATP6V0B and ATP6V0C and ATP6V0E1 and TCIRG1 and ATP6V0D2) or (ATP6V0B and ATP6V0C and ATP6V0E1 and ATP6V0A4 and ATP6V0D1) or (ATP6V0B and ATP6V0C and ATP6V0E1 and ATP6V0D2 and ATP6V0A2) or (ATP6V0B and ATP6V0C and ATP6V0E1 and ATP6V0D1 and ATP6V0A4) or (ATP6V0B and ATP6V0C and ATP6V0E1 and TCIRG1 and ATP6V0D2) or (ATP6V0B and ATP6V0C and ATP6V0E1 and TCIRG1 and ATP6V0D1)) and ((ATP6V1D and ATP6V1F and ATP6V1E1 and ATP6V1C2 and ATP6V1A and ATP6V1H and ATP6V1G1 and ATP6V1B2) or (ATP6V1D and ATP6V1F and ATP6V1G3 and ATP6V1C2 and ATP6V1B1 and ATP6V1E2 and ATP6V1H and ATP6V1A) or (ATP6V1D and ATP6V1H and ATP6V1F and ATP6V1G2 and ATP6V1E2 and ATP6V1A and ATP6V1B2 and ATP6V1C1) or (ATP6V1D and ATP6V1F and ATP6V1C2 and ATP6V1G2 and ATP6V1A and ATP6V1E2 and ATP6V1H and ATP6V1B2) or (ATP6V1D and ATP6V1F and ATP6V1G2 and ATP6V1H and ATP6V1E1 and ATP6V1C1 and ATP6V1A and ATP6V1B2) or (ATP6V1D and ATP6V1H and ATP6V1F and ATP6V1G2 and ATP6V1E1 and ATP6V1A and ATP6V1C1 and ATP6V1B2) or (ATP6V1D and ATP6V1H and ATP6V1F and ATP6V1G3 and ATP6V1E1 and ATP6V1B1 and ATP6V1A and ATP6V1C1) or (ATP6V1D and ATP6V1F and ATP6V1C2 and ATP6V1E2 and ATP6V1G3 and ATP6V1H and ATP6V1A and ATP6V1B2) or (ATP6V1D and ATP6V1F and ATP6V1G3 and ATP6V1E1 and ATP6V1B1 and ATP6V1A and ATP6V1H and ATP6V1C1) or (ATP6V1D and ATP6V1F and ATP6V1H and ATP6V1E1 and ATP6V1C2 and ATP6V1G2 and ATP6V1B1 and ATP6V1A) or (ATP6V1D and ATP6V1F and ATP6V1G2 and ATP6V1C1 and ATP6V1A and ATP6V1E2 and ATP6V1H and ATP6V1B2) or (ATP6V1D and ATP6V1H and ATP6V1F and ATP6V1A and ATP6V1E2 and ATP6V1G1 and ATP6V1C1 and ATP6V1B2) or (ATP6V1D and ATP6V1H and ATP6V1F and ATP6V1G2 and ATP6V1C2 and ATP6V1B1 and ATP6V1E2 and ATP6V1A) or (ATP6V1D and ATP6V1F and ATP6V1G2 and ATP6V1B1 and ATP6V1E1 and ATP6V1C1 and ATP6V1A and ATP6V1H) or (ATP6V1D and ATP6V1F and ATP6V1E2 and ATP6V1G3 and ATP6V1H and ATP6V1A and ATP6V1B2 and ATP6V1C1) or (ATP6V1D and ATP6V1H and ATP6V1F and ATP6V1G2 and ATP6V1E2 and ATP6V1C1 and ATP6V1A and ATP6V1B2) or (ATP6V1D and ATP6V1F and ATP6V1H and ATP6V1E1 and ATP6V1B1 and ATP6V1A and ATP6V1G3 and ATP6V1C1) or (ATP6V1D and ATP6V1H and ATP6V1F and ATP6V1G2 and ATP6V1E1 and ATP6V1C1 and ATP6V1B1 and ATP6V1A) or (ATP6V1D and ATP6V1F and ATP6V1E1 and ATP6V1A and ATP6V1H and ATP6V1G3 and ATP6V1C1 and ATP6V1B2) or (ATP6V1D and ATP6V1H and ATP6V1F and ATP6V1G2 and ATP6V1B1 and ATP6V1E2 and ATP6V1C1 and ATP6V1A) or (ATP6V1D and ATP6V1F and ATP6V1G2 and ATP6V1E2 and ATP6V1H and ATP6V1A and ATP6V1B2 and ATP6V1C1) or (ATP6V1D and ATP6V1H and ATP6V1F and ATP6V1B1 and ATP6V1A and ATP6V1E2 and ATP6V1G1 and ATP6V1C1) or (ATP6V1D and ATP6V1H and ATP6V1F and ATP6V1G2 and ATP6V1B1 and ATP6V1E2 and ATP6V1C1 and ATP6V1A) or (ATP6V1D and ATP6V1F and ATP6V1G3 and ATP6V1C2 and ATP6V1B1 and ATP6V1A and ATP6V1E2 and ATP6V1H) or (ATP6V1D and ATP6V1F and ATP6V1C2 and ATP6V1B1 and ATP6V1E2 and ATP6V1G3 and ATP6V1H and ATP6V1A) or (ATP6V1D and ATP6V1F and ATP6V1G2 and ATP6V1B1 and ATP6V1H and ATP6V1E1 and ATP6V1A and ATP6V1C1) or (ATP6V1D and ATP6V1H and ATP6V1F and ATP6V1G3 and ATP6V1E1 and ATP6V1C1 and ATP6V1A and ATP6V1B2) or (ATP6V1D and ATP6V1H and ATP6V1F and ATP6V1G3 and ATP6V1E2 and ATP6V1A and ATP6V1B2 and ATP6V1C1) or (ATP6V1D and ATP6V1F and ATP6V1G3 and ATP6V1E1 and ATP6V1A and ATP6V1H and ATP6V1C1 and ATP6V1B2) or (ATP6V1D and ATP6V1H and ATP6V1F and ATP6V1B1 and ATP6V1E2 and ATP6V1G3 and ATP6V1C1 and ATP6V1A) or (ATP6V1D and ATP6V1F and ATP6V1E2 and ATP6V1G3 and ATP6V1H and ATP6V1C1 and ATP6V1A and ATP6V1B2) or (ATP6V1D and ATP6V1F and ATP6V1C2 and ATP6V1G2 and ATP6V1B1 and ATP6V1E2 and ATP6V1H and ATP6V1A) or (ATP6V1D and ATP6V1H and ATP6V1F and ATP6V1G3 and ATP6V1E1 and ATP6V1C2 and ATP6V1A and ATP6V1B2) or (ATP6V1D and ATP6V1H and ATP6V1F and ATP6V1C2 and ATP6V1A and ATP6V1E2 and ATP6V1G1 and ATP6V1B2) or (ATP6V1D and ATP6V1F and ATP6V1C1 and ATP6V1G2 and ATP6V1A and ATP6V1E2 and ATP6V1H and ATP6V1B2) or (ATP6V1D and ATP6V1F and ATP6V1G3 and ATP6V1B1 and ATP6V1E2 and ATP6V1H and ATP6V1C1 and ATP6V1A) or (ATP6V1D and ATP6V1H and ATP6V1F and ATP6V1E1 and ATP6V1G2 and ATP6V1B1 and ATP6V1A and ATP6V1C1) or (ATP6V1D and ATP6V1F and ATP6V1H and ATP6V1G3 and ATP6V1E1 and ATP6V1C2 and ATP6V1A and ATP6V1B2) or (ATP6V1D and ATP6V1H and ATP6V1F and ATP6V1E1 and ATP6V1C1 and ATP6V1A and ATP6V1G3 and ATP6V1B2) or (ATP6V1D and ATP6V1H and ATP6V1F and ATP6V1G2 and ATP6V1E2 and ATP6V1C1 and ATP6V1A and ATP6V1B2) or (ATP6V1D and ATP6V1F and ATP6V1G2 and ATP6V1H and ATP6V1E1 and ATP6V1A and ATP6V1B2 and ATP6V1C1) or (ATP6V1D and ATP6V1F and ATP6V1G2 and ATP6V1E1 and ATP6V1C1 and ATP6V1A and ATP6V1H and ATP6V1B2) or (ATP6V1D and ATP6V1F and ATP6V1G2 and ATP6V1E2 and ATP6V1H and ATP6V1A and ATP6V1B2 and ATP6V1C1) or (ATP6V1D and ATP6V1F and ATP6V1G3 and ATP6V1E1 and ATP6V1C1 and ATP6V1A and ATP6V1H and ATP6V1B2) or (ATP6V1D and ATP6V1F and ATP6V1G3 and ATP6V1E2 and ATP6V1H and ATP6V1C1 and ATP6V1A and ATP6V1B2) or (ATP6V1D and ATP6V1F and ATP6V1E1 and ATP6V1C1 and ATP6V1A and ATP6V1H and ATP6V1G1 and ATP6V1B2) or (ATP6V1D and ATP6V1F and ATP6V1G2 and ATP6V1B1 and ATP6V1H and ATP6V1E1 and ATP6V1C1 and ATP6V1A) or (ATP6V1D and ATP6V1F and ATP6V1E1 and ATP6V1C2 and ATP6V1A and ATP6V1H and ATP6V1G3 and ATP6V1B2) or (ATP6V1D and ATP6V1H and ATP6V1F and ATP6V1E1 and ATP6V1C2 and ATP6V1A and ATP6V1G1 and ATP6V1B2) or (ATP6V1D and ATP6V1F and ATP6V1G3 and ATP6V1B1 and ATP6V1E2 and ATP6V1H and ATP6V1A and ATP6V1C1) or (ATP6V1D and ATP6V1F and ATP6V1H and ATP6V1G3 and ATP6V1E1 and ATP6V1B1 and ATP6V1A and ATP6V1C1) or (ATP6V1D and ATP6V1F and ATP6V1H and ATP6V1E1 and ATP6V1A and ATP6V1G3 and ATP6V1C1 and ATP6V1B2) or (ATP6V1D and ATP6V1F and ATP6V1A and ATP6V1E2 and ATP6V1H and ATP6V1G1 and ATP6V1C1 and ATP6V1B2) or (ATP6V1D and ATP6V1F and ATP6V1G2 and ATP6V1B1 and ATP6V1E2 and ATP6V1H and ATP6V1C1 and ATP6V1A) or (ATP6V1D and ATP6V1F and ATP6V1H and ATP6V1G3 and ATP6V1E1 and ATP6V1C1 and ATP6V1B1 and ATP6V1A) or (ATP6V1D and ATP6V1H and ATP6V1F and ATP6V1E1 and ATP6V1C2 and ATP6V1G2 and ATP6V1A and ATP6V1B2) or (ATP6V1D and ATP6V1F and ATP6V1G2 and ATP6V1B1 and ATP6V1H and ATP6V1E1 and ATP6V1A and ATP6V1C1) or (ATP6V1D and ATP6V1F and ATP6V1C2 and ATP6V1A and ATP6V1E2 and ATP6V1H and ATP6V1G1 and ATP6V1B2) or (ATP6V1D and ATP6V1H and ATP6V1F and ATP6V1E1 and ATP6V1C1 and ATP6V1A and ATP6V1G1 and ATP6V1B2) or (ATP6V1D and ATP6V1H and ATP6V1F and ATP6V1B1 and ATP6V1G3 and ATP6V1E1 and ATP6V1C1 and ATP6V1A) or (ATP6V1D and ATP6V1H and ATP6V1F and ATP6V1C1 and ATP6V1B1 and ATP6V1A and ATP6V1E2 and ATP6V1G1) or (ATP6V1D and ATP6V1F and ATP6V1E1 and ATP6V1C2 and ATP6V1B1 and ATP6V1A and ATP6V1H and ATP6V1G3) or (ATP6V1D and ATP6V1H and ATP6V1F and ATP6V1G2 and ATP6V1B1 and ATP6V1E2 and ATP6V1A and ATP6V1C1) or (ATP6V1D and ATP6V1H and ATP6V1F and ATP6V1C2 and ATP6V1B1 and ATP6V1A and ATP6V1E2 and ATP6V1G1) or (ATP6V1D and ATP6V1F and ATP6V1H and ATP6V1E1 and ATP6V1C2 and ATP6V1A and ATP6V1G3 and ATP6V1B2) or (ATP6V1D and ATP6V1F and ATP6V1C2 and ATP6V1A and ATP6V1E2 and ATP6V1H and ATP6V1G3 and ATP6V1B2) or (ATP6V1D and ATP6V1F and ATP6V1G2 and ATP6V1H and ATP6V1E1 and ATP6V1A and ATP6V1B2 and ATP6V1C1) or (ATP6V1D and ATP6V1F and ATP6V1G2 and ATP6V1H and ATP6V1E1 and ATP6V1C2 and ATP6V1A and ATP6V1B2) or (ATP6V1D and ATP6V1F and ATP6V1G3 and ATP6V1C2 and ATP6V1A and ATP6V1E2 and ATP6V1H and ATP6V1B2) or (ATP6V1D and ATP6V1F and ATP6V1E1 and ATP6V1C1 and ATP6V1A and ATP6V1H and ATP6V1G3 and ATP6V1B2) or (ATP6V1D and ATP6V1H and ATP6V1F and ATP6V1G3 and ATP6V1B1 and ATP6V1E2 and ATP6V1C1 and ATP6V1A) or (ATP6V1D and ATP6V1F and ATP6V1H and ATP6V1C2 and ATP6V1B1 and ATP6V1A and ATP6V1E2 and ATP6V1G1) or (ATP6V1D and ATP6V1H and ATP6V1F and ATP6V1E2 and ATP6V1G3 and ATP6V1A and ATP6V1B2 and ATP6V1C1) or (ATP6V1D and ATP6V1H and ATP6V1F and ATP6V1C2 and ATP6V1E2 and ATP6V1G3 and ATP6V1A and ATP6V1B2) or (ATP6V1D and ATP6V1F and ATP6V1B1 and ATP6V1G1 and ATP6V1H and ATP6V1E1 and ATP6V1C1 and ATP6V1A) or (ATP6V1D and ATP6V1H and ATP6V1F and ATP6V1E1 and ATP6V1C1 and ATP6V1B1 and ATP6V1A and ATP6V1G1) or (ATP6V1D and ATP6V1F and ATP6V1G2 and ATP6V1B1 and ATP6V1A and ATP6V1E2 and ATP6V1H and ATP6V1C1) or (ATP6V1D and ATP6V1F and ATP6V1H and ATP6V1G3 and ATP6V1E1 and ATP6V1C2 and ATP6V1B1 and ATP6V1A) or (ATP6V1D and ATP6V1F and ATP6V1B1 and ATP6V1G1 and ATP6V1H and ATP6V1E1 and ATP6V1A and ATP6V1C1) or (ATP6V1D and ATP6V1F and ATP6V1G1 and ATP6V1H and ATP6V1E1 and ATP6V1A and ATP6V1B2 and ATP6V1C1) or (ATP6V1D and ATP6V1F and ATP6V1E1 and ATP6V1C2 and ATP6V1B1 and ATP6V1A and ATP6V1H and ATP6V1G1) or (ATP6V1D and ATP6V1H and ATP6V1F and ATP6V1G2 and ATP6V1C2 and ATP6V1E2 and ATP6V1A and ATP6V1B2) or (ATP6V1D and ATP6V1F and ATP6V1E1 and ATP6V1C2 and ATP6V1G2 and ATP6V1B1 and ATP6V1A and ATP6V1H) or (ATP6V1D and ATP6V1F and ATP6V1B1 and ATP6V1E2 and ATP6V1G3 and ATP6V1H and ATP6V1A and ATP6V1C1) or (ATP6V1D and ATP6V1F and ATP6V1B1 and ATP6V1G3 and ATP6V1E1 and ATP6V1C1 and ATP6V1A and ATP6V1H) or (ATP6V1D and ATP6V1H and ATP6V1F and ATP6V1G3 and ATP6V1C2 and ATP6V1B1 and ATP6V1E2 and ATP6V1A) or (ATP6V1D and ATP6V1H and ATP6V1F and ATP6V1E1 and ATP6V1B1 and ATP6V1A and ATP6V1G3 and ATP6V1C1) or (ATP6V1D and ATP6V1H and ATP6V1F and ATP6V1G3 and ATP6V1E2 and ATP6V1C1 and ATP6V1A and ATP6V1B2) or (ATP6V1D and ATP6V1F and ATP6V1E1 and ATP6V1B1 and ATP6V1A and ATP6V1H and ATP6V1G1 and ATP6V1C1) or (ATP6V1D and ATP6V1F and ATP6V1G2 and ATP6V1C2 and ATP6V1B1 and ATP6V1E2 and ATP6V1H and ATP6V1A) or (ATP6V1D and ATP6V1F and ATP6V1H and ATP6V1E1 and ATP6V1C1 and ATP6V1A and ATP6V1G3 and ATP6V1B2) or (ATP6V1D and ATP6V1F and ATP6V1C2 and ATP6V1G2 and ATP6V1E2 and ATP6V1H and ATP6V1A and ATP6V1B2) or (ATP6V1D and ATP6V1F and ATP6V1G2 and ATP6V1B1 and ATP6V1E2 and ATP6V1H and ATP6V1A and ATP6V1C1) or (ATP6V1D and ATP6V1H and ATP6V1F and ATP6V1E1 and ATP6V1A and ATP6V1G1 and ATP6V1C1 and ATP6V1B2) or (ATP6V1D and ATP6V1F and ATP6V1G2 and ATP6V1B1 and ATP6V1A and ATP6V1E2 and ATP6V1H and ATP6V1C1) or (ATP6V1D and ATP6V1F and ATP6V1G2 and ATP6V1B1 and ATP6V1H and ATP6V1E1 and ATP6V1C1 and ATP6V1A) or (ATP6V1D and ATP6V1H and ATP6V1F and ATP6V1G2 and ATP6V1E1 and ATP6V1C1 and ATP6V1A and ATP6V1B2) or (ATP6V1D and ATP6V1F and ATP6V1G2 and ATP6V1H and ATP6V1E1 and ATP6V1C1 and ATP6V1A and ATP6V1B2) or (ATP6V1D and ATP6V1F and ATP6V1G3 and ATP6V1C1 and ATP6V1A and ATP6V1E2 and ATP6V1H and ATP6V1B2) or (ATP6V1D and ATP6V1H and ATP6V1F and ATP6V1G3 and ATP6V1E1 and ATP6V1A and ATP6V1C1 and ATP6V1B2) or (ATP6V1D and ATP6V1F and ATP6V1G2 and ATP6V1C2 and ATP6V1A and ATP6V1E2 and ATP6V1H and ATP6V1B2) or (ATP6V1D and ATP6V1F and ATP6V1G3 and ATP6V1E2 and ATP6V1H and ATP6V1A and ATP6V1B2 and ATP6V1C1) or (ATP6V1D and ATP6V1F and ATP6V1G2 and ATP6V1E1 and ATP6V1A and ATP6V1H and ATP6V1B2 and ATP6V1C1) or (ATP6V1D and ATP6V1F and ATP6V1G2 and ATP6V1B1 and ATP6V1E1 and ATP6V1A and ATP6V1H and ATP6V1C1) or (ATP6V1D and ATP6V1F and ATP6V1H and ATP6V1C2 and ATP6V1A and ATP6V1E2 and ATP6V1G1 and ATP6V1B2) or (ATP6V1D and ATP6V1F and ATP6V1G3 and ATP6V1C1 and ATP6V1B1 and ATP6V1A and ATP6V1E2 and ATP6V1H) or (ATP6V1D and ATP6V1H and ATP6V1F and ATP6V1G2 and ATP6V1B1 and ATP6V1E2 and ATP6V1A and ATP6V1C1) or (ATP6V1D and ATP6V1F and ATP6V1G3 and ATP6V1A and ATP6V1E2 and ATP6V1H and ATP6V1C1 and ATP6V1B2) or (ATP6V1D and ATP6V1F and ATP6V1G3 and ATP6V1E1 and ATP6V1C1 and ATP6V1B1 and ATP6V1A and ATP6V1H) or (ATP6V1D and ATP6V1H and ATP6V1F and ATP6V1G3 and ATP6V1E1 and ATP6V1C2 and ATP6V1B1 and ATP6V1A) or (ATP6V1D and ATP6V1F and ATP6V1H and ATP6V1G3 and ATP6V1E1 and ATP6V1A and ATP6V1C1 and ATP6V1B2) or (ATP6V1D and ATP6V1H and ATP6V1F and ATP6V1G2 and ATP6V1E2 and ATP6V1A and ATP6V1B2 and ATP6V1C1) or (ATP6V1D and ATP6V1F and ATP6V1H and ATP6V1B1 and ATP6V1A and ATP6V1E2 and ATP6V1G1 and ATP6V1C1) or (ATP6V1D and ATP6V1F and ATP6V1H and ATP6V1G3 and ATP6V1E1 and ATP6V1C1 and ATP6V1A and ATP6V1B2) or (ATP6V1D and ATP6V1F and ATP6V1E1 and ATP6V1C2 and ATP6V1G2 and ATP6V1A and ATP6V1H and ATP6V1B2) or (ATP6V1D and ATP6V1F and ATP6V1C1 and ATP6V1G2 and ATP6V1B1 and ATP6V1A and ATP6V1E2 and ATP6V1H) or (ATP6V1D and ATP6V1H and ATP6V1F and ATP6V1G3 and ATP6V1C2 and ATP6V1E2 and ATP6V1A and ATP6V1B2) or (ATP6V1D and ATP6V1F and ATP6V1H and ATP6V1E1 and ATP6V1C2 and ATP6V1B1 and ATP6V1A and ATP6V1G3) or (ATP6V1D and ATP6V1H and ATP6V1F and ATP6V1E1 and ATP6V1C2 and ATP6V1B1 and ATP6V1A and ATP6V1G1) or (ATP6V1D and ATP6V1F and ATP6V1C1 and ATP6V1A and ATP6V1E2 and ATP6V1H and ATP6V1G3 and ATP6V1B2) or (ATP6V1D and ATP6V1F and ATP6V1E1 and ATP6V1A and ATP6V1H and ATP6V1G1 and ATP6V1C1 and ATP6V1B2) or (ATP6V1D and ATP6V1H and ATP6V1F and ATP6V1G2 and ATP6V1E1 and ATP6V1B1 and ATP6V1A and ATP6V1C1) or (ATP6V1D and ATP6V1F and ATP6V1G2 and ATP6V1H and ATP6V1E1 and ATP6V1C2 and ATP6V1B1 and ATP6V1A) or (ATP6V1D and ATP6V1F and ATP6V1C1 and ATP6V1A and ATP6V1E2 and ATP6V1H and ATP6V1G1 and ATP6V1B2) or (ATP6V1D and ATP6V1F and ATP6V1B1 and ATP6V1A and ATP6V1E2 and ATP6V1H and ATP6V1G1 and ATP6V1C1) or (ATP6V1D and ATP6V1F and ATP6V1G2 and ATP6V1E2 and ATP6V1H and ATP6V1C1 and ATP6V1A and ATP6V1B2) or (ATP6V1D and ATP6V1H and ATP6V1F and ATP6V1E1 and ATP6V1C2 and ATP6V1G2 and ATP6V1B1 and ATP6V1A) or (ATP6V1D and ATP6V1H and ATP6V1F and ATP6V1E2 and ATP6V1G3 and ATP6V1C1 and ATP6V1A and ATP6V1B2) or (ATP6V1D and ATP6V1F and ATP6V1E1 and ATP6V1B1 and ATP6V1A and ATP6V1H and ATP6V1G3 and ATP6V1C1) or (ATP6V1D and ATP6V1H and ATP6V1F and ATP6V1C1 and ATP6V1A and ATP6V1E2 and ATP6V1G1 and ATP6V1B2) or (ATP6V1D and ATP6V1F and ATP6V1G2 and ATP6V1E1 and ATP6V1C1 and ATP6V1A and ATP6V1H and ATP6V1B2) or (ATP6V1D and ATP6V1F and ATP6V1G1 and ATP6V1H and ATP6V1E1 and ATP6V1C1 and ATP6V1A and ATP6V1B2) or (ATP6V1D and ATP6V1H and ATP6V1F and ATP6V1E1 and ATP6V1C1 and ATP6V1G2 and ATP6V1B1 and ATP6V1A) or (ATP6V1D and ATP6V1F and ATP6V1G3 and ATP6V1B1 and ATP6V1A and ATP6V1E2 and ATP6V1H and ATP6V1C1) or (ATP6V1D and ATP6V1F and ATP6V1G3 and ATP6V1E1 and ATP6V1C2 and ATP6V1A and ATP6V1H and ATP6V1B2) or (ATP6V1D and ATP6V1F and ATP6V1G2 and ATP6V1A and ATP6V1E2 and ATP6V1H and ATP6V1C1 and ATP6V1B2) or (ATP6V1D and ATP6V1F and ATP6V1G2 and ATP6V1C2 and ATP6V1E2 and ATP6V1H and ATP6V1A and ATP6V1B2) or (ATP6V1D and ATP6V1F and ATP6V1H and ATP6V1C1 and ATP6V1B1 and ATP6V1A and ATP6V1E2 and ATP6V1G1) or (ATP6V1D and ATP6V1H and ATP6V1F and ATP6V1E1 and ATP6V1C2 and ATP6V1A and ATP6V1G3 and ATP6V1B2) or (ATP6V1D and ATP6V1H and ATP6V1F and ATP6V1C2 and ATP6V1G2 and ATP6V1B1 and ATP6V1E2 and ATP6V1A) or (ATP6V1D and ATP6V1F and ATP6V1G2 and ATP6V1E1 and ATP6V1A and ATP6V1H and ATP6V1B2 and ATP6V1C1) or (ATP6V1D and ATP6V1F and ATP6V1G2 and ATP6V1C2 and ATP6V1B1 and ATP6V1A and ATP6V1E2 and ATP6V1H) or (ATP6V1D and ATP6V1F and ATP6V1H and ATP6V1E1 and ATP6V1C2 and ATP6V1A and ATP6V1G1 and ATP6V1B2) or (ATP6V1D and ATP6V1F and ATP6V1C2 and ATP6V1G2 and ATP6V1B1 and ATP6V1A and ATP6V1E2 and ATP6V1H) or (ATP6V1D and ATP6V1H and ATP6V1F and ATP6V1C2 and ATP6V1G2 and ATP6V1E2 and ATP6V1A and ATP6V1B2) or (ATP6V1D and ATP6V1F and ATP6V1B1 and ATP6V1E2 and ATP6V1G3 and ATP6V1H and ATP6V1C1 and ATP6V1A) or (ATP6V1D and ATP6V1F and ATP6V1H and ATP6V1E1 and ATP6V1C2 and ATP6V1G2 and ATP6V1A and ATP6V1B2) or (ATP6V1D and ATP6V1F and ATP6V1G2 and ATP6V1E1 and ATP6V1C2 and ATP6V1B1 and ATP6V1A and ATP6V1H) or (ATP6V1D and ATP6V1H and ATP6V1F and ATP6V1E1 and ATP6V1C1 and ATP6V1G2 and ATP6V1A and ATP6V1B2) or (ATP6V1D and ATP6V1F and ATP6V1H and ATP6V1A and ATP6V1E2 and ATP6V1G1 and ATP6V1C1 and ATP6V1B2) or (ATP6V1D and ATP6V1F and ATP6V1G2 and ATP6V1E2 and ATP6V1H and ATP6V1C1 and ATP6V1A and ATP6V1B2) or (ATP6V1D and ATP6V1F and ATP6V1G2 and ATP6V1B1 and ATP6V1E2 and ATP6V1H and ATP6V1A and ATP6V1C1) or (ATP6V1D and ATP6V1F and ATP6V1G2 and ATP6V1B1 and ATP6V1E2 and ATP6V1H and ATP6V1C1 and ATP6V1A) or (ATP6V1D and ATP6V1F and ATP6V1C1 and ATP6V1B1 and ATP6V1A and ATP6V1E2 and ATP6V1H and ATP6V1G3) or (ATP6V1D and ATP6V1F and ATP6V1G2 and ATP6V1E1 and ATP6V1C2 and ATP6V1A and ATP6V1H and ATP6V1B2) or (ATP6V1D and ATP6V1F and ATP6V1H and ATP6V1C1 and ATP6V1A and ATP6V1E2 and ATP6V1G1 and ATP6V1B2) or (ATP6V1D and ATP6V1F and ATP6V1G3 and ATP6V1C2 and ATP6V1E2 and ATP6V1H and ATP6V1A and ATP6V1B2) or (ATP6V1D and ATP6V1F and ATP6V1C1 and ATP6V1B1 and ATP6V1A and ATP6V1E2 and ATP6V1H and ATP6V1G1) or (ATP6V1D and ATP6V1F and ATP6V1E1 and ATP6V1C1 and ATP6V1B1 and ATP6V1A and ATP6V1H and ATP6V1G1) or (ATP6V1D and ATP6V1H and ATP6V1F and ATP6V1G2 and ATP6V1E1 and ATP6V1C2 and ATP6V1B1 and ATP6V1A) or (ATP6V1D and ATP6V1F and ATP6V1C2 and ATP6V1B1 and ATP6V1A and ATP6V1E2 and ATP6V1H and ATP6V1G1) or (ATP6V1D and ATP6V1F and ATP6V1G3 and ATP6V1E1 and ATP6V1C2 and ATP6V1B1 and ATP6V1A and ATP6V1H) or (ATP6V1D and ATP6V1F and ATP6V1G2 and ATP6V1B1 and ATP6V1E1 and ATP6V1A and ATP6V1H and ATP6V1C1) or (ATP6V1D and ATP6V1H and ATP6V1F and ATP6V1E1 and ATP6V1G2 and ATP6V1A and ATP6V1C1 and ATP6V1B2) or (ATP6V1D and ATP6V1H and ATP6V1F and ATP6V1B1 and ATP6V1E2 and ATP6V1G3 and ATP6V1A and ATP6V1C1) or (ATP6V1D and ATP6V1F and ATP6V1G2 and ATP6V1A and ATP6V1E2 and ATP6V1H and ATP6V1C1 and ATP6V1B2) or (ATP6V1D and ATP6V1H and ATP6V1F and ATP6V1C2 and ATP6V1B1 and ATP6V1E2 and ATP6V1G3 and ATP6V1A) or (ATP6V1D and ATP6V1H and ATP6V1F and ATP6V1G3 and ATP6V1B1 and ATP6V1E2 and ATP6V1A and ATP6V1C1) or (ATP6V1D and ATP6V1F and ATP6V1A and ATP6V1E2 and ATP6V1H and ATP6V1G3 and ATP6V1C1 and ATP6V1B2) or (ATP6V1D and ATP6V1F and ATP6V1G2 and ATP6V1C1 and ATP6V1B1 and ATP6V1A and ATP6V1E2 and ATP6V1H) or (ATP6V1D and ATP6V1H and ATP6V1F and ATP6V1E1 and ATP6V1C2 and ATP6V1B1 and ATP6V1A and ATP6V1G3) or (ATP6V1D and ATP6V1H and ATP6V1F and ATP6V1E1 and ATP6V1B1 and ATP6V1A and ATP6V1G1 and ATP6V1C1) or (ATP6V1D and ATP6V1H and ATP6V1F and ATP6V1E1 and ATP6V1A and ATP6V1G3 and ATP6V1C1 and ATP6V1B2) or (ATP6V1D and ATP6V1F and ATP6V1H and ATP6V1E1 and ATP6V1C2 and ATP6V1B1 and ATP6V1A and ATP6V1G1) or (ATP6V1D and ATP6V1F and ATP6V1B1 and ATP6V1A and ATP6V1E2 and ATP6V1H and ATP6V1G3 and ATP6V1C1) or (ATP6V1D and ATP6V1F and ATP6V1C2 and ATP6V1B1 and ATP6V1A and ATP6V1E2 and ATP6V1H and ATP6V1G3) or (ATP6V1D and ATP6V1H and ATP6V1F and ATP6V1G3 and ATP6V1E1 and ATP6V1C1 and ATP6V1B1 and ATP6V1A) or (ATP6V1D and ATP6V1F and ATP6V1G2 and ATP6V1B1 and ATP6V1E1 and ATP6V1C1 and ATP6V1A and ATP6V1H) or (ATP6V1D and ATP6V1H and ATP6V1F and ATP6V1G2 and ATP6V1E1 and ATP6V1C2 and ATP6V1A and ATP6V1B2) or (ATP6V1D and ATP6V1F and ATP6V1B1 and ATP6V1G3 and ATP6V1H and ATP6V1E1 and ATP6V1C1 and ATP6V1A)).
- Choline phosphate [cytosol] ⇌ Choline phosphate [lysosome]. Choline phosphate intracellular transport, no gene assigned. MetaNetX MNXR96703.
- Chondroitin sulfate A (GalNAc4S-GlcA) proteoglycan [extracellular space] → Chondroitin sulfate A (GalNAc4S-GlcA) proteoglycan [lysosome]. Chondroitin sulfate A transport, extracellular to lysosome, no gene assigned. MetaNetX MNXR96930.
- Chondroitin sulfate C (GalNAc6S-GlcA) proteoglycan [extracellular space] → Chondroitin sulfate C (GalNAc6S-GlcA) proteoglycan [lysosome]. Chondroitin sulfate C transport, extracellular to lysosome, no gene assigned. MetaNetX MNXR96932.
- Chondroitin sulfate D (GlcNAc6S-GlcA2S) proteoglycan [extracellular space] → Chondroitin sulfate D (GlcNAc6S-GlcA2S) proteoglycan [lysosome]. Chondroitin sulfate D transport, extracellular to lysosome, no gene assigned. MetaNetX MNXR96933.
- Cytidine [lysosome] ⇌ Cytidine [cytosol]. Cytidine facilated transport from lysosome, encoded by SLC29A3. MetaNetX MNXR97043.
- 7,8-Dihydrofolate [cytosol] ⇌ 7,8-Dihydrofolate [lysosome]. Dihydrofolate reversible lysosomal transport, no gene assigned. MetaNetX MNXR97404.
- Digalactosylceramide [cytosol] ⇌ Digalactosylceramide [lysosome]. Digalside hs intracellular transport, no gene assigned. MetaNetX MNXR97461.
- Dephospho-CoA [lysosome] ⇌ Dephospho-CoA [cytosol]. Dephospho-CoA transport from lysosome via diffusion, no gene assigned. MetaNetX MNXR97764.
- Formaldehyde [lysosome] ⇌ Formaldehyde [cytosol]. Formaldehyde transport via diffusion (lysosomall), no gene assigned. MetaNetX MNXR99238.
- L-Fucose [lysosome] → L-Fucose [cytosol]. L-fucose efflux from lysosome, no gene assigned. MetaNetX MNXR99704.
- Galactocerebroside (homo sapiens) [cytosol] ⇌ Galactocerebroside (homo sapiens) [lysosome]. Galactocerebroside intracellular transport, no gene assigned. MetaNetX MNXR100012.
- D-Galactose [lysosome] → D-Galactose [cytosol]. Galactose efflux from lysosome, no gene assigned. Rhea 34918, 34917; MetaNetX MNXR100025.
- Globoside (homo sapiens) [cytosol] ⇌ Globoside (homo sapiens) [lysosome]. Globoside intracellular transport, no gene assigned. MetaNetX MNXR100058.
- D-Glucose [lysosome] → D-Glucose [cytosol]. Glucose efflux from lysosome, no gene assigned. MetaNetX MNXR100188.
- Hyaluronan [extracellular space] → Hyaluronan [lysosome]. Hyaluronan transport, extracellular to lysosome (EC 3.2.1.35), no gene assigned. MetaNetX MNXR100564.
- H+ [cytosol] + L-Iduronate [cytosol] ⇌ H+ [lysosome] + L-Iduronate [lysosome]. Iduronate transport into lysososme, encoded by SLC17A5. MetaNetX MNXR100806.
- Keratan sulfate II (core 2-linked) [extracellular space] → Keratan sulfate II (core 2-linked) [lysosome]. Keratan sulfate II (core 2) transport, extracellular to lysosome, no gene assigned. MetaNetX MNXR100943.
- Keratan sulfate I [extracellular space] → Keratan sulfate I [lysosome]. Keratan sulfate I transport, extracellular to lysosome, no gene assigned. MetaNetX MNXR100945.
- D-Mannose [lysosome] → D-Mannose [cytosol]. Mannose efflux from lysosome, no gene assigned. MetaNetX MNXR101402.
- De-Fuc form of PA6 [extracellular space] → De-Fuc form of PA6 [lysosome]. S2l2n2m2masn transport, extracellular to lysosome, no gene assigned. MetaNetX MNXR104154.
- Sulfatide galactocerebroside (homo sapiens) [cytosol] ⇌ Sulfatide galactocerebroside (homo sapiens) [lysosome]. Sgalside hs intracellular transport, no gene assigned. MetaNetX MNXR104359.
- Sulfate [lysosome] ⇌ Sulfate [cytosol]. Sulfate transport (lysosome), no gene assigned. Rhea 34983, 34984; MetaNetX MNXR104469.
- Sphingosine cytosol [cytosol] ⇌ Sphingosine cytosol [lysosome]. Sphingosine intracellular transport, no gene assigned. MetaNetX MNXR104484.
- Thymidine [lysosome] ⇌ Thymidine [cytosol]. Thymidine facilated transport from lysosome, encoded by SLC29A3. MetaNetX MNXR104821.
- UDP-N-acetyl-D-galactosamine [cytosol] ⇌ UDP-N-acetyl-D-galactosamine [lysosome]. Udpacgal intracellular transport, no gene assigned. MetaNetX MNXR105046.
- UDP [cytosol] ⇌ UDP [lysosome]. Udp intracellular transport, no gene assigned. MetaNetX MNXR105076.
- Arachidonic acid [lysosome] ⇌ Arachidonic acid [cytosol]. Transport reaction, no gene assigned. MetaNetX MNXR95918.
- Hexadecanoate (n-C16:0) [lysosome] ⇌ Hexadecanoate (n-C16:0) [cytosol]. Transport reaction, no gene assigned. Rhea 45257, 45256; MetaNetX MNXR99101.
- Stearidonic acid C18:4, n-3 [lysosome] ⇌ Stearidonic acid C18:4, n-3 [cytosol]. Solute carrier family 27 (fatty acid transporter), member 5 TCDB:4.C.1.1.5 TCDB:4.C.1.1.8, encoded by SLC27A5. MetaNetX MNXR104604.
- Linoleic acid (all cis C18:2) n-6 [lysosome] → Linoleic acid (all cis C18:2) n-6 [endoplasmic reticulum]. Vesicular transport, no gene assigned. Rhea 45267, 45266; MetaNetX MNXR101107.
- Linoleic acid (all cis C18:2) n-6 [lysosome] ⇌ Linoleic acid (all cis C18:2) n-6 [cytosol]. Vesicular transport, no gene assigned. Rhea 45267, 45266; MetaNetX MNXR101107.
- Phosphate [lysosome] → Phosphate [cytosol]. Facilitated diffusion, no gene assigned. Rhea 32824, 32826; MetaNetX MNXR102871.
- Hexadecenoate (n-C16:1) [cytosol] → Hexadecenoate (n-C16:1) [lysosome]. Vesicular transport, no gene assigned. MetaNetX MNXR99102.
- Alpha-Linolenic acid, C18:3, n-3 [cytosol] → Alpha-Linolenic acid, C18:3, n-3 [lysosome]. Vesicular transport, no gene assigned. MetaNetX MNXR101110.
- Alpha-Linolenic acid, C18:3, n-3 [lysosome] → Alpha-Linolenic acid, C18:3, n-3 [endoplasmic reticulum]. Vesicular transport, no gene assigned. MetaNetX MNXR101110.
- 1-Gamma-Linolenoyl-Cholesterol, Cholesterol-Ester (18:3, Delta 6, 9, 12) [cytosol] ⇌ 1-Gamma-Linolenoyl-Cholesterol, Cholesterol-Ester (18:3, Delta 6, 9, 12) [lysosome]. Intracellular Transport of 1-Gamma-Linolenoyl-Cholesterol, Cholesterol-Ester (18:3, Delta 6, 9, 12), no gene assigned.
- 1-Timnodnoyl-Cholesterol, Cholesterol-Ester (20:5, Delta 5,8,11,14,17) [cytosol] ⇌ 1-Timnodnoyl-Cholesterol, Cholesterol-Ester (20:5, Delta 5,8,11,14,17) [lysosome]. Intracellular Transport of 1-Timnodnoyl-Cholesterol, Cholesterol-Ester (20:5, Delta 5, 8, 11, 14, 17), no gene assigned.
- GD3 (homo sapiens) [lysosome] → GD3 (homo sapiens) [cytosol]. Transport of Gd3, Lysosomal, no gene assigned.
- H+ [extracellular space] + Nitrite [extracellular space] ⇌ H+ [cytosol] + Nitrite [cytosol]. Nitrite transport in via proton symport, reversible, no gene assigned. MetaNetX MNXR101984.
- Trihexosyl ceramide (homo sapiens) [cytosol] → Trihexosyl ceramide (homo sapiens) [lysosome]. Trihexosyl Ceramide Transport, Lysosomal, no gene assigned.
- GD1b (homo sapiens) [cytosol] ⇌ GD1b (homo sapiens) [lysosome]. Transport of Gd1B, no gene assigned.
- Glucocerebroside (homo sapiens) [cytosol] ⇌ Glucocerebroside (homo sapiens) [lysosome]. HMR 0769, no gene assigned.
- 17beta-estradiol-3,4-semiquinone [cytosol] ⇌ 17beta-estradiol-3,4-semiquinone [lysosome]. HMR 2090, no gene assigned.
- Cholesterol ester (from FULLR2) [lysosome] → Cholesterol ester (from FULLR2) [endoplasmic reticulum]. HMR 3597, no gene assigned.
- Protein-linked serine residue (glycosaminoglycan attachment site) [cytosol] ⇌ Protein-linked serine residue (glycosaminoglycan attachment site) [lysosome]. HMR 7199, no gene assigned.
- Protein-linked serine residue (glycosaminoglycan attachment site) [lysosome] ⇌ Protein-linked serine residue (glycosaminoglycan attachment site) [endoplasmic reticulum]. HMR 7198, no gene assigned.
- AMP [cytosol] ⇌ AMP [lysosome]. HMR 7711, no gene assigned.
- CMP [cytosol] ⇌ CMP [lysosome]. HMR 7720, no gene assigned.
- Maltose [cytosol] ⇌ Maltose [lysosome]. HMR 8588, no gene assigned.
- 10-formyltetrahydrofolate-[Glu](5) [cytosol] → 10-formyltetrahydrofolate-[Glu](5) [lysosome]. 5-glutamyl-10FTHF transport, lysosomal, no gene assigned. MetaNetX MNXR94668.
- 10-formyltetrahydrofolate-[Glu](6) [cytosol] → 10-formyltetrahydrofolate-[Glu](6) [lysosome]. 6-glutamyl-10FTHF transport, lysosomal, no gene assigned. MetaNetX MNXR94669.
- 10-Formyltetrahydrofolate [cytosol] ⇌ 10-Formyltetrahydrofolate [lysosome]. 10-Formyltetrahydrofolate lysosomal transport via diffusion, no gene assigned. MetaNetX MNXR94672.
- Pentaglutamyl folate (DHF) [cytosol] → Pentaglutamyl folate (DHF) [lysosome]. 5-glutamyl-DHF transport, lysosomal, no gene assigned. MetaNetX MNXR95068.
- Haxglutamyl folate (DHF) [cytosol] → Haxglutamyl folate (DHF) [lysosome]. 6-glutamyl-DHF transport, lysosomal, no gene assigned. MetaNetX MNXR95096.
- Hexaglutamyl folate (THF) [cytosol] → Hexaglutamyl folate (THF) [lysosome]. 6-glutamyl-THF transport, lysosomal, no gene assigned. MetaNetX MNXR95105.
- Heptaglutamyl folate (DHF) [cytosol] → Heptaglutamyl folate (DHF) [lysosome]. 7-glutamyl-DHF transport, lysosomal, no gene assigned. MetaNetX MNXR95109.
- Heptaglutamyl folate (THF) [cytosol] → Heptaglutamyl folate (THF) [lysosome]. 7-glutamyl-THF transport, lysosomal, no gene assigned. MetaNetX MNXR95112.
- N-Acetyl-D-galactosamine [lysosome] → N-Acetyl-D-galactosamine [cytosol]. N-acetyl-galactosamine lysosomal efflux, no gene assigned. MetaNetX MNXR95244.
- Chondroitin sulfate B / dermatan sulfate (IdoA2S-GalNAc4S) proteoglycan [extracellular space] → Chondroitin sulfate B / dermatan sulfate (IdoA2S-GalNAc4S) proteoglycan [lysosome]. Chondroitin sulfate B transport, extracellular to lysosome, no gene assigned. MetaNetX MNXR96931.
- Chondroitin sulfate E (GalNAc4,6diS-GlcA) proteoglycan [extracellular space] → Chondroitin sulfate E (GalNAc4,6diS-GlcA) proteoglycan [lysosome]. Chondroitin sulfate E transport, extracellular to lysosome, no gene assigned. MetaNetX MNXR96934.
- 1-Linoleoyl-Cholesterol, Cholesterol-Ester (18:2, Delta 9, 12) [cytosol] ⇌ 1-Linoleoyl-Cholesterol, Cholesterol-Ester (18:2, Delta 9, 12) [lysosome]. Intracellular Transport of 1-Linoleoyl-Cholesterol, Cholesterol-Ester (18:2, Delta 9, 12), no gene assigned.
- Timnodonic acid C20:5, n-3 [lysosome] ⇌ Timnodonic acid C20:5, n-3 [cytosol]. Intracellular Transport of Timnodonic Acid, no gene assigned.
- Cholesteryl Docosahexanoate, Cholesterol-Ester (22:6, Delta 4,7,10,13,16,19) [cytosol] ⇌ Cholesteryl Docosahexanoate, Cholesterol-Ester (22:6, Delta 4,7,10,13,16,19) [lysosome]. Intracellular Transport of Cholesteryl Docosahexanoate, Cholesterol-Ester (22:6, Delta 4, 7, 10, 13, 16, 19), no gene assigned.
- Cervonic acid, C22:6 n-3 [lysosome] ⇌ Cervonic acid, C22:6 n-3 [cytosol]. Intracellular Transport of Cervonic Acid, C22:6 N-3, no gene assigned.
- Ganglioside GM1 (homo sapiens) [cytosol] ⇌ Ganglioside GM1 (homo sapiens) [lysosome]. HMR 0831, no gene assigned.
- Psychosine(1+); Galactosylsphingosine [cytosol] ⇌ Psychosine(1+); Galactosylsphingosine [lysosome]. HMR 0913, no gene assigned.
- 4,17 dihydroxy estradiol [cytosol] ⇌ 4,17 dihydroxy estradiol [lysosome]. HMR 2087, no gene assigned.
- UMP [cytosol] ⇌ UMP [lysosome]. HMR 7715, no gene assigned.
- DTMP [cytosol] ⇌ DTMP [lysosome]. HMR 7724, no gene assigned.
- GMP [cytosol] ⇌ GMP [lysosome]. HMR 7727, no gene assigned.
- Maltotriose [cytosol] ⇌ Maltotriose [lysosome]. HMR 8590, no gene assigned.
- Galactosyl glucosyl ceramide [cytosol] ⇌ Galactosyl glucosyl ceramide [lysosome]. Galgluside hs intracellular transport, no gene assigned. MetaNetX MNXR99974.
- D-Glucuronate [cytosol] + H+ [cytosol] ⇌ D-Glucuronate [lysosome] + H+ [lysosome]. Glucuronate transport into lysososme, encoded by SLC17A5. Rhea 28956, 28958; MetaNetX MNXR100234.
- L-Glutamate [lysosome] → L-Glutamate [cytosol]. Glutamate transport, lysosomal, no gene assigned. MetaNetX MNXR100301.
- Guanosine [lysosome] ⇌ Guanosine [cytosol]. Guanosine facilated transport from lysosome, encoded by SLC29A3. MetaNetX MNXR100433.
- Hydrogen peroxide [cytosol] ⇌ Hydrogen peroxide [lysosome]. Hydrogen peroxide lysosomal transport via diffusion, no gene assigned. MetaNetX MNXR98640.
- H2O [cytosol] ⇌ H2O [lysosome]. H2O transport, lysosomal, no gene assigned. Rhea 29668, 29669; MetaNetX MNXR98641.
- Heparan sulfate proteoglycan [extracellular space] → Heparan sulfate proteoglycan [lysosome]. Heparan sulfate transport, extracellular to lysosome, no gene assigned. MetaNetX MNXR100739.
- Keratan sulfate II (core 4-linked) [extracellular space] → Keratan sulfate II (core 4-linked) [lysosome]. Keratan sulfate II (core 4) transport, extracellular to lysosome, no gene assigned. MetaNetX MNXR100944.
- Methanol [cytosol] ⇌ Methanol [lysosome]. Methanol transporter, lysosome, no gene assigned. Rhea 34873, 34872; MetaNetX MNXR101464.
- N-Acetyl-beta-D-glucosaminyl-1,2-alpha-D-mannosyl-1,3-(N-acetyl-beta-D-glucosaminyl-1,2-alpha-D-mannosyl-1,6)-(N-acetyl-beta-D-glucosaminyl-1,4)-beta-D-mannosyl-1,4-N-acetyl-beta-D-glucosaminyl-R [extracellular space] → N-Acetyl-beta-D-glucosaminyl-1,2-alpha-D-mannosyl-1,3-(N-acetyl-beta-D-glucosaminyl-1,2-alpha-D-mannosyl-1,6)-(N-acetyl-beta-D-glucosaminyl-1,4)-beta-D-mannosyl-1,4-N-acetyl-beta-D-glucosaminyl-R [lysosome]. N2m2nmasn transport, extracellular to lysosome, no gene assigned. MetaNetX MNXR101795.
- Rtotal c [cytosol] ⇌ Rtotal c [lysosome]. Fatty acid intracellular transport, no gene assigned. Rhea 38882, 38879; MetaNetX MNXR127302.
- PA6 [extracellular space] → PA6 [lysosome]. S2l2fn2m2masn transport, extracellular to lysosome, no gene assigned. MetaNetX MNXR104153.
- Sphingomyelin (homo sapiens) [cytosol] ⇌ Sphingomyelin (homo sapiens) [lysosome]. Sphingomyelin intracellular transport, no gene assigned. MetaNetX MNXR104488.
- Sphingomyelin (homo sapiens) [lysosome] → Sphingomyelin (homo sapiens) [endoplasmic reticulum]. HMR 5249, no gene assigned.
- 5,6,7,8-Tetrahydrofolate [cytosol] ⇌ 5,6,7,8-Tetrahydrofolate [lysosome]. 5,6,7,8-Tetrahydrofolate transport, diffusion, lysosomal, no gene assigned. MetaNetX MNXR104812.
- Uridine [lysosome] ⇌ Uridine [cytosol]. Uridine facilated transport from lysosome, encoded by SLC29A3. MetaNetX MNXR105165.
- D-Xylose [lysosome] → D-Xylose [cytosol]. Xylose efflux from lysosome, no gene assigned. MetaNetX MNXR105270.
- Chsterol c [lysosome] → Chsterol c [cytosol]. Vesicular transport, no gene assigned. Rhea 39747, 39749; MetaNetX MNXR96700.
- Gamma-linolenic acid [cytosol] → Gamma-linolenic acid [lysosome]. Vesicular transport, no gene assigned. MetaNetX MNXR101114.
- Gamma-linolenic acid [lysosome] → Gamma-linolenic acid [endoplasmic reticulum]. Vesicular transport, no gene assigned. MetaNetX MNXR101114.
- Octadecenoate (n-C18:1) [lysosome] → Octadecenoate (n-C18:1) [endoplasmic reticulum]. Vesicular transport, no gene assigned. Rhea 33658, 33655; MetaNetX MNXR99110.
- Octadecenoate (n-C18:1) [lysosome] ⇌ Octadecenoate (n-C18:1) [cytosol]. Vesicular transport, no gene assigned. Rhea 33658, 33655; MetaNetX MNXR99110.
- Dihomo-gamma-linolenic acid (n-6) [cytosol] → Dihomo-gamma-linolenic acid (n-6) [lysosome]. Vesicular transport, no gene assigned. MetaNetX MNXR97504.
- Dihomo-gamma-linolenic acid (n-6) [lysosome] → Dihomo-gamma-linolenic acid (n-6) [endoplasmic reticulum]. Vesicular transport, no gene assigned. MetaNetX MNXR97504.